MNXR195748: cytochrome-c3 hydrogenase

Reaction: H2 (MNXM1108018) + 2 an oxidized type I cytochrome c3 (MNXM1563150) = 2 a reduced type I cytochrome c3 (MNXM1563151) + 2 H(+) (MNXM1)
Mass and charge balanced.
EC numbers: 1.12.2.1 (cytochrome-c3 hydrogenase)

The same reaction in each source database:
- MetaCyc CYTOCHROME-C3-HYDROGENASE-RXN: 2 an oxidized type I cytochrome c3 + H2 <=> 2 a reduced type I cytochrome c3 + 2 H+
